A drug

## Properties
  Formula: (C14H17N3O2S. HCl)2. H2O
  Exact mass: 672.1722
  Mol weight: 673.68

## Efficacy
  Vasodilator, Rho-associated kinase inhibitor

## Targets
  ROCK

## Pathways of the targets
  cGMP-PKG signaling pathway (hsa04022)
  Vascular smooth muscle contraction (hsa04270)
  Regulation of actin cytoskeleton (hsa04810)
  Oxytocin signaling pathway (hsa04921)

The drug described above: Fasudil hydrochloride hydrate (JAN)
KEGG drug D03115
Also called: Eril-S (TN)

## Classification
  Anatomical Therapeutic Chemical (ATC) classification > C CARDIOVASCULAR SYSTEM > C04 PERIPHERAL VASODILATORS > C04A PERIPHERAL VASODILATORS > C04AX Other peripheral vasodilators > C04AX32 Fasudil
  Therapeutic category of drugs in Japan > 2  Agents affecting individual organs > 21  Cardiovascular agents > 219  Miscellaneous > 2190  Miscellaneous
  Target-based classification of drugs > Protein kinases > Serine/threonine kinases > AGC group > ROCK

## Comment
  Therapeutic category: 2190
  ATC code: C04AX32
  Chemical structure group: DG00293
  Product (DG00293): D03115<JP>

## Cross-references
  PubChem: 17397270
  LigandBox: D03115
